Relations of Homo sapiens OSTM1 in Comparative Toxicogenomics Database, through Pathway Commons
Gene-to-gene relations here were derived automatically, often by joining two papers through a shared chemical. They need not mean that one gene acts on the other.

OSTM1 has its expression controlled by NOG [PMID 27188386].
OSTM1 is affected by (-)-epigallocatechin 3-gallate [PMID 35701726]; 3,4-dichloroaniline [PMID 24172598]; Aflatoxin B2 alpha [PMID 30157460]; Bisphenol B [PMID 34186270]; FR900359 [PMID 37730182]; T-2 toxin [PMID 31863870]; aflatoxin B1 [PMID 20106945, 27153756]; all-trans-retinoic acid [PMID 23724009, 33167477]; aristolochic acid A [PMID 33212167]; avobenzone [PMID 31016361]; benzo[a]pyrene diol epoxide I [PMID 20382639]; bisphenol A [PMID 31601247, 33376534]; bisphenol F [PMID 34186270]; cadmium atom [PMID 35301059]; caffeine [PMID 35688186]; coumestrol [PMID 19167446]; crocidolite asbestos [PMID 18687144]; cyclosporin A [PMID 20106945, 21632981]; diuron [PMID 24172598]; dorsomorphin [PMID 27188386]; doxorubicin [PMID 25529476]; ethyl methanesulfonate [PMID 23649840]; exemestane [PMID 17254854]; fluoxetine [PMID 37386098]; formaldehyde [PMID 23649840].
OSTM1 is affected by fulvestrant [PMID 31601247]; kojic acid [PMID 16595896]; lead(0) [PMID 28903495]; methyl methanesulfonate [PMID 23649840]; methylmercury chloride [PMID 28001369]; mifepristone [PMID 17584828]; paracetamol [PMID 22230336, 33387578]; phenylmercury acetate [PMID 26272509, 27188386]; polychlorobiphenyl [PMID 21334430]; quercetin [PMID 21632981]; sulforaphane [PMID 31838189]; sunitinib [PMID 31533062]; temozolomide [PMID 31758290]; valproic acid [PMID 17963808, 21427059, 23179753, 25192806, 25979313, 28001369].